TRBC1: pathway-derived functional interactions
Reactome functional interaction network. Organism: Homo sapiens.

- TRBC1 acts on [catalysis, same complex, shared input] ZAP70.
- TRBC1 acts on [catalysis] GRAP2, LAT, LCP2, PLCG1, PRKCQ.
- TRBC1 acts on and is acted on by [catalysis, same complex, shared input] CD247, CD3D, CD3E, CD3G, CD4, HLA-DPA1, HLA-DPB1, HLA-DQA1, HLA-DQA2, HLA-DQB1, HLA-DQB2, HLA-DRA, HLA-DRB1, HLA-DRB3, HLA-DRB4, HLA-DRB5, LCK, TRAC, TRAV19, TRAV29DV5, TRAV8-4.
- TRBC1 acts on and is acted on by [catalysis, shared input] TRBV12-3, TRBV7-9.
- TRBC1 is acted on by [catalysis] CD274, CSK, PAG1, PDCD1, PDCD1LG2, PTPN11, PTPN22, PTPN6.
- TRBC1 is functionally linked, without direction, to [catalysis, inhibition] PTPRC, PTPRJ.
- TRBC1 is functionally linked, without direction, to [same complex, shared input] B2M, CD1A, CD1B, CD1C, CD1D, HLA-A, HLA-B, HLA-C, HLA-E, HLA-F, HLA-G, HLA-H.
- TRBC1 is functionally linked, without direction, to [same complex] CD8A, CD8B.
- TRBC1 is inhibited by (-) [inhibition] CD101.